NAD phosphorylation and dephosphorylation (MetaCyc pathway; reactions matched in BKMS-react)

- NAD(P)+ transhydrogenase (Si-specific) (EC 1.6.1.1) [Escherichia coli K-12 sthA]; NAD(P)+ transhydrogenase (Re/Si-specific) (EC 1.6.1.2); NAD(P)+ transhydrogenase (EC 1.6.1.3); proton-translocating NAD(P)+ transhydrogenase (EC 7.1.1.1) [Homo sapiens NNT; Mus musculus Nnt; Escherichia coli K-12 pntA, pntB]: NADPH + NAD+ = NADP+ + NADH
   note: specific for the B-faces of both NADP+ and NAD+ (ec 1.6.1.1)   specific for the B-face of NADP+ and the A-face of NAD+ (ec 1.6.1.2); natural substrates
   ids: KEGG R00112; MetaCyc PYRNUTRANSHYDROGEN-RXN,TRANS-RXN0-277; SABIO-RK 692; BRENDA BR36919
- NAD+ kinase (EC 2.7.1.23) [Homo sapiens NADK2, NADK; Mus musculus Nadk2, Nadk; Saccharomyces cerevisiae S288C UTR1; Escherichia coli K-12 nadK; Arabidopsis thaliana NADK1, NADK2, NADKC; Bacillus subtilis subsp. subtilis str. 168 ppnKA, nadK2]; NAD+ 3'-kinase (EC 2.7.1.236);  (EC 2.7.1.M29): ATP + NAD+ = ADP + NADP+
   note: natural substrates
   ids: KEGG R00104; MetaCyc NAD-KIN-RXN,RXN-22703; SABIO-RK 47; BRENDA BR47763,BR53427
-  (EC 3.1.3); alkaline phosphatase (EC 3.1.3.1) [Homo sapiens ALPP, ALPI, ALPG, ALPL; Mus musculus Iap, Alpg, Alpl; Saccharomyces cerevisiae S288C PHO8; Escherichia coli K-12 phoA; Bacillus subtilis subsp. subtilis str. 168 phoB, phoA, phoD]; nocturnin (EC 3.1.3.108) [Homo sapiens NOCT; Mus musculus Noct]: NADP+ + H2O = NAD+ + phosphate
   note: natural substrates
   ids: KEGG R00118; MetaCyc RXN-5822; SABIO-RK 697; BRENDA BR53035
Gene names in square brackets are Swiss-Prot proteins with that EC number.